MNXR133972: pyruvate kinase

Reaction: XTP (MNXM1102152) + pyruvate (MNXM23) = H(+) (MNXM1) + XDP (MNXM4133) + phosphoenolpyruvate (MNXM73)
Mass and charge balanced.
EC numbers: 2.7.1.40 (pyruvate kinase)

The same reaction in each source database:
- SABIO-RK 9759: Phosphoenolpyruvate + XDP = Pyruvate + XTP
